G-Protein Signaling Through Tubby Proteins
Source: PathBank, through Pathway Commons. Organism: Homo sapiens.
Genes (7): CHRM1, GNAQ, GNB1, GNGT1, HTR2C, PLCB1, TUB
The pairs below are inferred automatically from reactions and complexes. Any citations are for those, not for the pair itself.

Relations between its molecules:
Found in complexes with one another: CHRM1, GNAQ, GNB1, GNGT1, HTR2C, TUB [PMID 9739091, 15004227, 25733868].
Found in complexes with one another: GNAQ, PLCB1, TUB.
CHRM1 interacts with GNAQ, PLCB1, TUB.
GNAQ interacts with GNB1 [PMID 26344197, 33961781, 35271311]; GNGT1 [PMID 33961781]; HTR2C [PMID 11916537]; PLCB1 [PMID 11753430, 12193606, 16754659]; TUB [PMID 11375483].
Each of GNB1, GNGT1, HTR2C interacts with PLCB1, TUB.
PLCB1 interacts with TUB.